MNXR162028: Phospholipid: diacylglycerol acyltransferase (16:0/14:0/16:0)

Reaction: 1,2-Diacyl-sn-glycerol(16:0/14:0) + Phosphatidylcholine(14:0/16:0) = 1-14:0-2-lysophosphatidylcholine + Triacylglycerol (16:0/14:0/16:0)
Not balanced or not checked.

The same reaction in each source database:
- BiGG PLDAGAT_PALM_MYRS_PALM_PC_1_c (Phospholipid: diacylglycerol acyltransferase (16:0/14:0/16:0)): 1-14:0-2-lysophosphatidylcholine + Triacylglycerol (16:0/14:0/16:0) = 1,2-Diacyl-sn-glycerol(16:0/14:0) + Phosphatidylcholine(14:0/16:0)
